MNXR197899: glutathionylspermidine:glutathione ligase (ADP-forming)

Reaction: glutathionylspermidine (MNXM1371114) + ATP (MNXM3) + glutathione (MNXM490899) = trypanothione (MNXM1596) + H(+) (MNXM1) + ADP (MNXM40333) + phosphate (MNXM9)
Mass and charge balanced.
Compounds:
- glutathionylspermidine (MNXM1371114; chebi:57835), C17H36N6O5S, charge 2, SMILES [NH3+]CCCC[NH2+]CCCNC(=O)CNC(=O)[C@H](CS)NC(=O)CC[C@H]([NH3+])C(=O)[O-]
- ATP (MNXM3; chebi:30616), C10H12N5O13P3, charge -4, SMILES NC1=NC=NC2=C1N=CN2[C@@H]1O[C@H](COP(=O)([O-])OP(=O)([O-])OP(=O)([O-])[O-])[C@@H](O)[C@H]1O
- glutathione (MNXM490899; chebi:57925), C10H16N3O6S, charge -1, SMILES [NH3+][C@@H](CCC(=O)N[C@@H](CS)C(=O)NCC(=O)[O-])C(=O)[O-]
- trypanothione (MNXM1596; chebi:58290), C27H50N9O10S2, charge 1, SMILES [NH3+][C@@H](CCC(=O)N[C@@H](CS)C(=O)NCC(=O)NCCCC[NH2+]CCCNC(=O)CNC(=O)[C@H](CS)NC(=O)CC[C@H]([NH3+])C(=O)[O-])C(=O)[O-]
- H(+) (MNXM1; mnx:PROTON), H, charge 1, SMILES [H+]
- ADP (MNXM40333; chebi:456216), C10H12N5O10P2, charge -3, SMILES NC1=NC=NC2=C1N=CN2[C@@H]1O[C@H](COP(=O)([O-])OP(=O)([O-])[O-])[C@@H](O)[C@H]1O
- phosphate (MNXM9; chebi:43474), HO4P, charge -2, SMILES [H]OP(=O)([O-])[O-]
EC numbers: 6.3.1.9 (trypanothione synthase)

The same reaction in each source database:
- KEGG R03822 (glutathionylspermidine:glutathione ligase (ADP-forming)): ATP + Glutathionylspermidine + Glutathione <=> ADP + Orthophosphate + Trypanothione
- Rhea 21532: glutathionylspermidine + glutathione + ATP = trypanothione + ADP + phosphate + H(+)
- SABIO-RK 3578: ATP + Reduced glutathione + Glutathionylspermidine = ADP + Phosphate + Reduced trypanothione
- ModelSEED rxn02706 (glutathionylspermidine:glutathione ligase (ADP-forming); Glutathionylspermidine:glutathione ligase (ADP-forming); R03822; trypanothione synthase): ATP + GSH + Glutathionylspermidine = ADP + Phosphate + H+ + TSH
